stm involved in Fertilization Envelope and Otolith development
GO-CAM causal activity model. Organism: Danio rerio.

Steps, upstream to downstream:
1. activity of stm [mutant phenotype: PMID 35128429]
   is causally upstream of or within step 2 (egg coat formation) [mutant phenotype: PMID 35128429]

2. egg coat formation
   occurs in: fertilization envelope [PMID 35128429]

3. activity of stm [mutant phenotype: PMID 35128429]
   is causally upstream of or within otolith morphogenesis [mutant phenotype: PMID 35128429]

Gene products: stm